PTCH2+CDON
Organism: Homo sapiens

Ligands in cell-cell communication lists:
1. SHH (Sonic hedgehog protein): listed by CellPhoneDB v5; Signaling by Sonic hedgehog; ligand-receptor; PMID 25448692